fa3 (cpd11436) in ModelSEED biochemistry

formula C15H29O2, charge -1, mass 241.0

Synonyms: Fatty acid (Iso-C15:0)

BiGG fa3

Formed in:
- 10 NADPH + 14 H+ + 5 Malonyl-CoA + Isovaleryl-CoA <=> 4 H2O + 10 NADP + 6 CoA + 5 CO2 + fa3 (rxn05278)
- H2O + Phosphatidylethanolamine <=> 0.065 Palmitate + 0.01 ocdca + 0.06 fa1 + 0.065 fa11 + 0.165 fa3 + 0.075 fa6 + 0.19 hexadecenoate + 0.125 octadecenoate + acyl-glycerophosphoethanolamine + 0.035 Iso-C13:0 + 0.015 heptadecanoate (n-C17:0) + 0.125 heptadecenoate (n-C17:1) + 0.06 pentadecenoate (n-C15:1) + 0.01 pentadecanoate (n-C15:0) (rxn13738)
- H2O + Phosphatidylglycerol <=> 0.065 Palmitate + 0.01 ocdca + 0.06 fa1 + 0.065 fa11 + 0.165 fa3 + 0.075 fa6 + 0.19 hexadecenoate + 0.125 octadecenoate + acyl-glycerophosphoglycerol + 0.035 Iso-C13:0 + 0.015 heptadecanoate (n-C17:0) + 0.125 heptadecenoate (n-C17:1) + 0.06 pentadecenoate (n-C15:1) + 0.01 pentadecanoate (n-C15:0) (rxn13739)
Consumed in:
- ATP + CoA + H+ + fa3 <=> PPi + AMP + fa3coa (rxn05249, EC 6.2.1.3)
- ATP + CoA + H+ + fa3 <=> PPi + AMP + Iso-C15:0 CoA (rxn10406, EC 6.2.1.3)
- Glycerol-3-phosphate + 0.024 Palmitate + 0.116 ocdca + 0.004 Myristic acid + 0.013 fa1 + 0.15 fa11 + 0.35 fa12 + 0.169 fa3 + 0.792 fa4 + 0.033 fa6 + 0.186 Fatty Acid (Anteiso-C19:0) + 0.063 Fatty Acid (C20:0) <=> 0.02 phosphatidate (Saureus) (rxn10872)
- 10.1 Palmitate + 7.7 fa11 + 18.1 fa12 + 19.3 fa3 + 32.7 fa4 + 4.7 fa6 <=> SA Free Fatty Acids (rxn10882)
- ATP + fa3 + ACP <=> PPi + AMP + iso-C15:0 ACP (rxn13651, EC 6.2.1.20)